Organism: Homo sapiens
Source: PhosphoSitePlus regulatory sites

Modified sites with a known effect (1):
- T348 phosphorylation: VPPPPKHtPSKEVKQ | function: molecular association, regulation; protein conformation | process: signaling pathway regulation | protein binding: Tau (induced) | note: Tau phosporylation-dependent interaction | PMID 31065832

Protein: BIN1 (bridging integrator 1)
Protein type: Adaptor/scaffold; Cytoskeletal; Tumor suppressor; Vesicle
UniProt: O00499
